KDM4D (lysine (K)-specific demethylase 4D)
Signalling relations curated in SPIKE. Organism: Homo sapiens.

- Member of: KDM4 (family)
- Downstream: KDM4D regulates (effect not stated) H3 by mrna stability, acting on H3C7 [Allis 2007, PMID 18022353]
- Downstream: KDM4D activates (+) the regulation of H3K9-unmet by H3K9-met by demethylation, acting on H3K9-met [Chen 2010, PMID 20042601]